A KEGG ortholog group

## Pathways
- Oxidative phosphorylation (map00190)
- Metabolic pathways (map01100)

## Modules
- V/A-type ATPase, prokaryotes (M00159)

The ortholog described above: V/A-type H+/Na+-transporting ATPase subunit C
KEGG ortholog K02119
Symbol: ATPVC, ntpC, atpC

## Cross-references
- COG: COG1527
- TC: 3.A.2.2 3.A.2.3

## References
- Takase K et al. Sequencing and characterization of the ntp gene cluster for vacuolar-type Na(+)-translocating ATPase of Enterococcus hirae. J Biol Chem 269:11037-44 (1994) PMID:8157629
